EC 1.6.3.2: NAD(P)H oxidase (H2O-forming) (BRENDA)
Reaction: 2 NAD(P)H + 2 H+ +
Synonyms: KOD1, NAD(P)H oxidase, NOXtp, TK1299
BRENDA pathways: non-pathway related

Protein:
- Giardia intestinalis, Giardia duodenalis [Li 2006, Castillo-Villanueva 2016]
- B2G3S1; Thermococcus profundus [Jia 2008, Jia 2010]
- Q7M4I9; Giardia intestinalis, Giardia intestinalis BRIS/83/HEPU/106 [Brown 1996]
- TK1299 (Q5JGP4); Thermococcus kodakarensis [Nisar 2013, Harnvoravongchai 2014a, Harnvoravongchai 2014b]

Natural substrates and products:
- 2 NAD(P)H + H+ + O2 -> NAD(P)+ + 2 H2O (in anaerobes, flavin-dependent NAD(P)H oxidases play an important role protecting organisms from oxidative stress); Thermococcus profundus [Jia 2008]
- 2 NADH + H+ + O2 -> NAD+ + 2 H2O (reaction is catalyzed by the native dimeric protein under physiological conditions (low amounts of O2) to detoxify O2. Oxidative stress induced conformational change implicates a functional switch of the enzyme. The oxidized enzyme protein can accelerate the aggregation of partially unfolded proteins. It can also bind nucleic acids and produce H2O2 to destroy DNA and RNA with the ultimate function of decreasing cell viability); Thermococcus profundus [Jia 2010]
- 2 NADPH + 2 H+ + O2 -> 2 NADP+ + 2 H2O; Giardia intestinalis [Li 2006]
- 2 NADPH + 2 H+ + O2 -> 2 NADP+ + 2 H2O (reaction is catalyzed by the native dimeric protein under physiological conditions (low amounts of O2) to detoxify O2. Oxidative stress induced conformational change implicates a functional switch of the enzyme. The oxidized enzyme protein can accelerate the aggregation of partially unfolded proteins. It can also bind nucleic acids and produce H2O2 to destroy DNA and RNA with the ultimate function of decreasing cell viability); Thermococcus profundus [Jia 2010]
- 2 NADPH + 2 H+ + O2 -> 2 NADP+ + 2 H2O (the enzyme may be involved in maintenance of an optimum intracellular redox ratio); Giardia intestinalis, Giardia intestinalis BRIS/83/HEPU/106 [Brown 1996]
- NADH + H+ + O2 -> NAD+ + H2O; Thermococcus kodakarensis, Giardia duodenalis [Harnvoravongchai 2014a, Harnvoravongchai 2014b, Castillo-Villanueva 2016]
- NADPH + H+ + O2 -> NADP+ + H2O; Giardia duodenalis [Castillo-Villanueva 2016]
- NADPH + H+ + O2 -> NADP+ + H2O (the enzyme prefers NADPH over NADH); Thermococcus kodakarensis [Harnvoravongchai 2014a, Harnvoravongchai 2014b]

Substrates and products:
- cytochrome c is not reduced under any assay conditions used; Giardia intestinalis, Giardia intestinalis BRIS/83/HEPU/106 [Brown 1996]
- 2 NADH + H+ + O2 -> NAD+ + 2 H2O (NADPH is more efficient as electron donor compared to NADH); Giardia intestinalis, Giardia intestinalis BRIS/83/HEPU/106 [Brown 1996]
- 2 NADH + H+ + O2 -> NAD+ + 2 H2O (predominantly converts O2 to H2O, but not to H2O2. When NADPH oxidation is performed at 80°C, approximately 2% of the NADPH supplied is used to produce H2O2. Cys45 participates in the direct four-electron reduction of O2 to H2O, and the Cys45 mutation alters the reaction to produce H2O2 instead of H2O. NADPH is more efficient as electron donor compared to NADH); Thermococcus profundus [Jia 2008]
- 2 NADH + H+ + O2 -> NAD+ + 2 H2O (reaction is catalyzed by the native dimeric protein under physiological conditions (low amounts of O2). Oxidative stress induced conformational change implicates a functional switch of the enzyme. The oxidized enzyme protein can accelerate the aggregation of partially unfolded proteins. It can also bind nucleic acids and produce H2O2 to destroy DNA and RNA with the ultimate function of decreasing cell viability); Thermococcus profundus [Jia 2010]
- 2 NADPH + 2 H+ + O2 -> 2 NADP+ + 2 H2O (O2 is the most effective electron acceptor, NADH or NADPH are not oxidized anaerobically); Giardia intestinalis, Giardia intestinalis BRIS/83/HEPU/106 [Brown 1996]
- 2 NADPH + 2 H+ + O2 -> 2 NADP+ + 2 H2O (predominantly converts O2 to H2O. When NADPH oxidation is performed at 80°C, approximately 7% of the NADPH supplied is used to produce H2O2. Cys45 participates in the direct four-electron reduction of O2 to H2O, and the Cys45 mutation alters the reaction to produce H2O2 instead of H2O. NADPH is more efficient as electron donor compared to NADH); Thermococcus profundus [Jia 2008]
- 2 NADPH + 2 H+ + O2 -> 2 NADP+ + 2 H2O (reaction is catalyzed by the native dimeric protein under physiological conditions (low amounts of O2). Oxidative stress induced conformational change implicates a functional switch of the enzyme. The oxidized enzyme protein can accelerate the aggregation of partially unfolded proteins. It can also bind nucleic acids and produce H2O2 to destroy DNA and RNA with the ultimate function of decreasing cell viability); Thermococcus profundus [Jia 2010]
- 3 NADH + 3 H+ + 2 O2 -> 3 NAD+ + H2O (approximately 75% H2O and 25% H2O is produced. Km value of the enzyme towards NADH and NADPH is almost the same whereas specific activity is higher with NADPH compared to NADH); Thermococcus kodakarensis [Nisar 2013]
- 3 NADPH + 3 H+ + 2 O2 -> 3 NADP+ + H2O (approximately 87% H2O and 13% H2O2 is produced. Km value of the enzyme towards NADH and NADPH is almost the same whereas specific activity is higher with NADPH compared to NADH); Thermococcus kodakarensis [Nisar 2013]

Cofactors:
- FAD; Thermococcus kodakarensis [Harnvoravongchai 2014a, Harnvoravongchai 2014b]
- FAD (FAD is noncoveltly bound, 1 mol of FAD per mol of polypeptide); Giardia intestinalis [Brown 1996]
- FAD (contains 0.7-0.9 mol FAD per subunit); Thermococcus profundus [Jia 2008]
- FAD (the enzyme contains 0.91 mol FAD per mol of monomer); Giardia duodenalis [Castillo-Villanueva 2016]
- FAD (tightly bound, 0.5 FAD attached per subunit); Thermococcus kodakarensis [Nisar 2013]
- NADH (NADPH is more efficient as electron donor compared to NADH); Giardia intestinalis, Thermococcus profundus [Brown 1996, Jia 2008]
- NADPH (NADPH is more efficient as electron donor compared to NADH); Giardia intestinalis, Thermococcus profundus [Brown 1996, Jia 2008]

Metals and ions:
- activity is not enhanced by the addition of various heavy metals which suggests that the enzyme does not contain any metal ions as co-factors; Giardia intestinalis [Brown 1996]

Activators (+):
- not activated by dithiothreitol; Giardia duodenalis [Castillo-Villanueva 2016]

Inhibitors (-):
- no inhibition by EDTA; Giardia intestinalis [Brown 1996]
- Cu2+ (92% inhibition at 0.1 mg/ml); Giardia duodenalis [Castillo-Villanueva 2016]
- CuSO4 (0.2 mM, 97% inhibition); Giardia intestinalis [Brown 1996]
- H2O2 (0.5 mM, 50% inhibition); Giardia intestinalis [Brown 1996]
- Hg2+ (complete inhibition at 0.1 mg/ml); Giardia duodenalis [Castillo-Villanueva 2016]
- HgCl2 (0.5 mM, 80% inhibition); Giardia intestinalis [Brown 1996]
- p-chloromercuribenzoate (0.05 mM, complete inhibition); Giardia intestinalis [Brown 1996]
- p-mercuribenzoate (99% inhibition at 0.1 mg/ml); Giardia duodenalis [Castillo-Villanueva 2016]
- Quinacrine (1 mM, 73% inhibition); Giardia intestinalis [Brown 1996]
- Quinacrine (51% inhibition at 0.1 mg/ml); Giardia duodenalis [Castillo-Villanueva 2016]
- Quinine (0.2 mM, 50% inhibition); Giardia intestinalis [Brown 1996]
- Zn2+ (89% inhibition at 0.1 mg/ml); Giardia duodenalis [Castillo-Villanueva 2016]
- ZnSO4 (0.1 mM, 98% inhibition); Giardia intestinalis [Brown 1996]

KM:
- 0.0042 mM for NADH (pH 7.8, 22°C); Giardia intestinalis [Brown 1996]
- 0.012 mM for NADPH (pH 7.2, 75°C); Thermococcus profundus [Jia 2008]
- 0.016 mM for NADPH (pH 7.8, 22°C); Giardia intestinalis [Brown 1996]
- 0.017 mM for NADH (at pH 7.8 and 25°C); Giardia duodenalis [Castillo-Villanueva 2016]
- 0.053 mM for NADH (pH 7.2, 75°C); Thermococcus profundus [Jia 2008]
- 0.0874 mM for NADPH (at pH 7.8 and 25°C); Giardia duodenalis [Castillo-Villanueva 2016]
- 0.24 mM for NADH (pH 7.8, 75°C); Thermococcus kodakarensis [Nisar 2013]

kcat:
- 2.5 s-1 for NADPH (pH 7.2, 75°C); Thermococcus profundus [Jia 2008]
- 6.2 s-1 for NADH (pH 7.2, 75°C); Thermococcus profundus [Jia 2008]
- 68 s-1 for NADH (pH 7.8, 75°C); Thermococcus kodakarensis [Nisar 2013]

kcat/KM:
- 116.9 mM-1 s-1 for NADH (pH 7.2, 75°C); Thermococcus profundus [Jia 2008]
- 206.6 mM-1 s-1 for NADPH (pH 7.2, 75°C); Thermococcus profundus [Jia 2008]

Function:
- physiological function (NAD(P)H oxidase reaction is catalyzed by the native dimeric protein under physiological conditions (low amounts of O2) to detoxify O2. Oxidative stress induced conformational change implicates a functional switch of the enzyme. The oxidized enzyme protein can accelerate the aggregation of partially unfolded proteins. It can also bind nucleic acids and produce H2O2 to destroy DNA and RNA with the ultimate function of decreasing cell viability); Thermococcus profundus [Jia 2010]
- physiological function (in anaerobes, flavin-dependent NAD(P)H oxidases play an important role protecting organisms from oxidative stress); Thermococcus profundus [Jia 2008]
- physiological function (overexpression of this enzyme in Giardia results in significantly enhanced growth under aerobic conditions. NADH oxidase could be thus an instrumental enzyme for the organism to adapt to and to tolerate an aerobic living environment); Giardia intestinalis [Li 2006]
- physiological function (the enzyme may be involved in maintenance of an optimum intracellular redox ratio); Giardia intestinalis [Brown 1996]

Source tissue:
- trophozoite; Giardia intestinalis [Brown 1996]

Variants:
- C122A (mutant contains tightly bound FAD. Mutant has similar NADH and NADPH oxidase activity to that of the wild-type protein); Thermococcus profundus [Jia 2008]
- C45A (mutant contains tightly bound FAD. Mutant has less than 10% of the NAD(P)H oxidase activity of the wild-type protein. Mutation alters the reaction to produce H2O2 instead of H2O); Thermococcus profundus [Jia 2008]
- C45A/C122A (mutant contains tightly bound FAD. Mutant has less than 10% of the NAD(P)H oxidase activity of the wild-type protein. Mutation alters the reaction to produce H2O2 instead of H2O); Thermococcus profundus [Jia 2008]

Subunits:
- dimer (2 * 50000, the enzyme exists as a dimeric form under normal/anaerobic conditions, and the dimers assemble into hexamers under stress. H2O2 is the strongest stressor, followed by O2 and cold stress, SDS-PAGE); Thermococcus profundus [Jia 2010]
- hexamer (6 * 48610, sequence calculation); Thermococcus kodakarensis [Nisar 2013]
- hexamer (6 * 49000, ring-shaped hexameric form, SDS-PAGE); Thermococcus profundus [Jia 2008]
- hexamer (6 * 49375, mass spectrometry); Thermococcus kodakarensis [Nisar 2013]
- hexamer (6 * 50000, the enzyme exists as a dimeric form under normal/anaerobic conditions, and the dimers assemble into hexamers under stress. H2O2 is the strongest stressor, followed by O2 and cold stress, SDS-PAGE); Thermococcus profundus [Jia 2010]
- homohexamer (6 * 48600, calculated from amino acid sequence); Thermococcus kodakarensis [Harnvoravongchai 2014a, Harnvoravongchai 2014b]
- homohexamer (6 * 50000, SDS-PAGE); Thermococcus kodakarensis [Harnvoravongchai 2014a, Harnvoravongchai 2014b]
- homotetramer (4 * 50000, SDS-PAGE); Giardia duodenalis [Castillo-Villanueva 2016]
- homotetramer (4 * 50300, calculated from amino acid sequence); Giardia duodenalis [Castillo-Villanueva 2016]
- monomer (1 * 45116, calculated from sequence); Giardia intestinalis [Brown 1996]
- monomer (1 * 46000, SDS-PAGE); Giardia intestinalis [Brown 1996]

Molecular weight:
- 214000 Da (gel filtration); Giardia duodenalis [Castillo-Villanueva 2016]
- 300000 Da (gel filtration); Thermococcus profundus, Thermococcus kodakarensis [Jia 2008, Nisar 2013]
- 330000 Da (gel filtration); Thermococcus kodakarensis [Harnvoravongchai 2014a, Harnvoravongchai 2014b]
- 45116 Da (1 * 45116, calculated from sequence); Giardia intestinalis [Brown 1996]
- 46000 Da (1 * 46000, SDS-PAGE); Giardia intestinalis [Brown 1996]
- 48610 Da (6 * 48610, sequence calculation); Thermococcus kodakarensis [Nisar 2013]
- 49000 Da (6 * 49000, ring-shaped hexameric form, SDS-PAGE); Thermococcus profundus [Jia 2008]
- 49375 Da (6 * 49375, mass spectrometry); Thermococcus kodakarensis [Nisar 2013]
- 50000 Da (2 * 50000, the enzyme exists as a dimeric form under normal/anaerobic conditions, and the dimers assemble into hexamers under stress. H2O2 is the strongest stressor, followed by O2 and cold stress, SDS-PAGE); Thermococcus profundus [Jia 2010]
- 50000 Da (6 * 50000, the enzyme exists as a dimeric form under normal/anaerobic conditions, and the dimers assemble into hexamers under stress. H2O2 is the strongest stressor, followed by O2 and cold stress, SDS-PAGE); Thermococcus profundus [Jia 2010]

pH optimum:
- 7.5-8; Thermococcus profundus [Jia 2008]
- 7.8; Giardia intestinalis, Giardia duodenalis [Brown 1996, Castillo-Villanueva 2016]
- 8; Thermococcus kodakarensis [Nisar 2013]

pH range:
- 6.5-8.5 (pH 6.5: about 70% of maximal activity, pH 8.5: about 45% of maximal activity); Thermococcus profundus [Jia 2008]
- 7-9 (active over the range pH 7-9); Giardia intestinalis [Brown 1996]
- 7.5-8.5 (pH 7.5: about 70% of maximal activity, pH 8.5: about 70% of maximal activity); Thermococcus kodakarensis [Nisar 2013]

Temperature optimum:
- 70 °C; Thermococcus profundus [Jia 2008]
- 75 °C; Thermococcus kodakarensis [Nisar 2013]

Temperature range:
- 50-70 °C (50°C: about 40% of maximal activity, 70°C: about 70% of maximal activity); Thermococcus profundus [Jia 2008]
- 70-80 °C (70°C: about 60% of maximal activity, 80°C: about 70% of maximal activity); Thermococcus kodakarensis [Nisar 2013]

Thermal stability:
- 100 °C (150 min, less than 5% loss of activity); Thermococcus kodakarensis [Nisar 2013]
- 120 °C (secondary structure of the enzyme is not stable at this temperature); Thermococcus kodakarensis [Nisar 2013]

Storage:
- -70°C, 50% (v/v) glycerol, at least 2 months, no loss of activity; Giardia duodenalis [Castillo-Villanueva 2016]

Cloning:
- expressed in Escherichia coli BL21(DE3)pLysS cells; Giardia duodenalis [Castillo-Villanueva 2016]
- expression in Escherichia coli; Thermococcus profundus, Thermococcus kodakarensis [Jia 2008, Jia 2010, Nisar 2013]

Purification:
- Ni-Sepharose column chromatography; Giardia duodenalis [Castillo-Villanueva 2016]
- wild-type and mutant enzymes; Thermococcus profundus [Jia 2008]

Names used:
- KOD1; Thermococcus kodakarensis [Nisar 2013]
- NAD(P)H oxidase; Thermococcus kodakarensis [Nisar 2013]
- NOX; Thermococcus kodakarensis, Giardia duodenalis [Harnvoravongchai 2014a, Harnvoravongchai 2014b, Castillo-Villanueva 2016]
- NOXtp; Thermococcus profundus [Jia 2008, Jia 2010]
- TK1299; Thermococcus kodakarensis [Nisar 2013, Harnvoravongchai 2014a, Harnvoravongchai 2014b]

References:
[Brown 1996] Brown, D.M.; Upcroft, J.A.; Upcroft, P. A H2O-producing NADH oxidase from the protozoan parasite Giardia duodenalis (1996), Eur. J. Biochem., 241, 155-161.
[Jia 2008] Jia, B.; Park, S.C.; Lee, S.; Pham, B.P.; Yu, R.; Le, T.L.; Han, S.W.; Yang, J.K.; Choi, M.S., Baumeister, W.; Cheong, G.W. Hexameric ring structure of a thermophilic archaeon NADH oxidase that produces predominantly H2O (2008), FEBS J., 275, 5355-5366.
[Jia 2010] Jia, B.; Lee, S.; Pham, B.P.; Cho, Y.S.; Yang, J.K.; Byeon, H.S.; Kim, J.C.; Cheong, G.W. An archaeal NADH oxidase causes damage to both proteins and nucleic acids under oxidative stress (2010), Mol. Cells, 29, 363-371.
[Li 2006] Li, L.; Wang, C.C. A likely molecular basis of the susceptibility of Giardia lamblia towards oxygen (2006), Mol. Microbiol., 59, 202-211.
[Nisar 2013] Nisar, M.A.; Rashid, N.; Bashir, Q.; Gardner, Q.T.; Shafiq, M.H.; Akhtar, M. TK1299, a highly thermostable NAD(P)H oxidase from Thermococcus kodakaraensis exhibiting higher enzymatic activity with NADPH (2013), J. Biosci. Bioeng., 116, 39-44.
[Harnvoravongchai 2014a] Harnvoravongchai, P.; Kobori, H.; Orita, I.; Nakamura, S.; Imanaka, T.; Fukui, T. Characterization and gene deletion analysis of four homologues of group 3 pyridine nucleotide disulfide oxidoreductases from Thermococcus kodakarensis (2014), Extremophiles, 18, 603-616.
[Harnvoravongchai 2014b] Harnvoravongchai, P.; Kobori, H.; Orita, I.; Nakamura, S.; Imanaka, T.; Fukui, T. Characterization and gene deletion analysis of four homologues of group 3 pyridine nucleotide disulfide oxidoreductases from Thermococcus kodakarensis (2014), Extremophiles, 18, 603-616 .
[Castillo-Villanueva 2016] Castillo-Villanueva, A.; Mendez, S.T.; Torres-Arroyo, A.; Reyes-Vivas, H.; Oria-Hernandez, J. Cloning, expression and characterization of recombinant, NADH oxidase from Giardia lamblia (2016), Protein J., 35, 24-33 .